Pathway figure: TGFB signaling as well as the role of TGFB signaling pathway in cancer onset and progression
Paper: The Role of TGF-β and Its Receptors in Gastrointestinal Cancers. Jingwen Luo, et al. Transl Oncol. 2019 Mar;12(3):475-484. PMC6314240, F2
Text mining of the figure suggests these Homo sapiens genes: SMAD7, RHO, SMAD2, SMAD3, SMAD4, MTOR

Caption: Schematic representation of TGF-β signaling as well as the role of TGF-β signaling pathway in cancer onset and progression. TGF-β activates both Smad-dependent canonical and Smad-independent noncanonical signaling pathways. TGF-β binds to TβRII which then activates TβRI. TβRI-phosphorylated Smad2/3 form complexes with Smad4, entering nucleus and regulating the transcription of different targeted genes in both early and late stages of tumor development, contributing to tumor suppression and tumorigenesis, respectively. Smad7 antagonizes TGF-β signaling through blocking Smad2/3 activation and interfering with the formation of Smad2/3/4-DNA complex. In the noncanonical signaling pathways, TGF-β receptors initiate the signal through MAPKs, PI3K, and Rho family of small GTPases etc. Activated JNK/p38/ERK either interact with SMADs or induce their individual transcriptional programs directly to affect cancer cells. Rho-activated Rho-associated protein kinase is involved in cytoskeleton modification in the process of EMT. Through PI3K-AKT pathway, TGF-β can also activate mammalian target of rapamycin to regulate protein translation. In addition, TGF-β activation of the tumor necrosis factor receptor–associated factor proteins can also induce NF-κB signaling for inflammatory response.
